N-Acetyl-D-hexosamine (cpd02006) in ModelSEED biochemistry

formula C8H15NO6, charge 0, mass 221.0; SMILES CC(=O)NC1C(O)O[C@H](CO)C(O)C1O; InChIKey OVRNDRQMDRJTHS-BKJPEWSUSA-N

Synonyms: N-acetylhexosamine; N-acetylhexosamines

KEGG C03136; ChEBI 21601

Consumed in:
- ATP + N-Acetyl-D-hexosamine <=> ADP + H+ + N-Acetyl-alpha-D-hexosamine 1-phosphate (rxn14093, EC 2.7.1.162)
- ATP + N-Acetyl-D-hexosamine <=> ADP + H+ + N-Acetyl-alpha-D-glucosamine 1-phosphate (rxn15880, EC 2.7.1.162)